LSM3 (LSM3 homolog, U6 small nuclear RNA associated (S. cerevisiae))
Signalling relations curated in SPIKE. Organism: Homo sapiens.

Interacts with: LSM2 (IP) [PMID 14667819, 16189514]; LSM6 (IP) [PMID 16189514]; LSM8 (Y2H) [PMID 17145710]; LSM7 (Y2H) [PMID 17145710]; GDF9 (IP) [PMID 16169070]; LSM1 (IP) [PMID 16189514]; CCR5 (Y2H) [PMID 17145710]; SMN1 (IP) [PMID 16189514]; SNRPE (IP) [PMID 16189514]; SNRPD3 (Y2H) [PMID 17145710]; XRN2 (IP) [PMID 16189514]; XPC (Y2H) [PMID 17145710]; UTP14A (IP) [PMID 16169070]; CEP95 (Y2H) [PMID 17145710]; LSM4 (IP) [PMID 16189514]; LSM5 (IP) [PMID 16189514]; EEF1A1 (IP) [PMID 16169070]; LSM10 (IP) [PMID 16189514]